proanthocyanidin
Homo sapiens, Comparative Toxicogenomics Database, MeSH C013221

Proanthocyanidin results in decreased expression of mRNA:
- CCR2, CCR3, CCR5 (PMID 12462994)

Proanthocyanidin results in decreased expression of protein:
- CCR3 (PMID 12462994)
